maduramicin
Gallus gallus, Comparative Toxicogenomics Database, MeSH C018091

Maduramicin results in increased expression of mRNA:
- ARFGAP3, ARFGEF3, BATF3, BDKRB2, BIRC2, CACFD1, CAMKV, CASP3, CCL20, CD83, CDC6, CDH10, CDH4, CDKN1A, CELSR1, CERS1, CHAC1, CIDEA, CIDEC, CLCF1, COG8, CXCL8, G0S2, IL18, IL1B, IL23R, IL8L2, IRF3, IRF6, KCNA2, KCNJ4, KCNK1, KDELR3, MAP1B, MAP3K3, MAP3K5, MAPK8IP3, NFKBIA, PCDH10, RAB7B, RASGRF2, RELT, SEC22B, SEC61A1, SIAH1, SLC10A4, SLC17A9, SLC22A23, SLC22A5, SLC24A4, SLC35E1, SLC45A3, SLC4A10, SLC4A4, SLC6A15, SLCO4A1, STC2, STEAP3, TNF, TNFAIP3, TNFRSF10B, TNFRSF25, TNFRSF4, TNFRSF6B, TNFRSF9, TNIP1, TNNT3, TP53INP1, TRAF2, TRAF3, TRAF7, VPS37C, YIPF5 (PMID 29128925)

Maduramicin results in decreased expression of mRNA:
- ABCA8, ADCY8, AGTR2, ARAP3, ARRDC4, BAG2, BOK, CAPN5, CNN2, CSF1R, CSF2RB, CSF3R, ECSCR, F13A1, GPR146, IFNGR1, IL18R1, IL1R1, IL34, KCNG1, KCNG3, KCNJ8, KCNK2, KCNQ3, LCP2, MAPKAPK3, MARCO, MMP23, MMP28, MYLK, NKAIN4, NLRP1, PAWR, PDE1A, PRKCB, RAB19, RANBP3L, RASL12, RERG, RERGL, RIMS2, SLC16A12, SLC22A2, SLC38A4, SLC45A2, SLC6A4, SLCO1C1, SLCO2B1, SLCO3A1, STC1, STK17B, STX7, SVOP, TLR6, TMEM204, TNFRSF11B, TNFRSF1A, TNFSF10, VEGFD, VPS33A (PMID 29128925)

Maduramicin results in increased secretion of protein:
- CXCL8, TNF (PMID 29128925)

Maduramicin results in increased cleavage of protein:
- CASP3 (PMID 29128925)

Maduramicin results in increased expression of protein:
- RAB7A (PMID 37394175)

Effects on cell and tissue processes:
- maduramicin results in increased apoptotic process, in Myocardium, Cells, Cultured (PMID 29128925)
- maduramicin affects calcium ion homeostasis, in Myocardium, Cells, Cultured (PMID 29128925)
- maduramicin results in increased creatine kinase activity, in Serum (PMID 37394175)
- maduramicin affects glutathione metabolic process, in Myocytes, Cardiac, Cells, Cultured (PMID 29580986)
- [maduramicin affects glutathione metabolic process] which results in decreased abundance of Glutathione, in Myocytes, Cardiac, Cells, Cultured (PMID 29580986)
- maduramicin results in increased lactate dehydrogenase activity, in Serum (PMID 37394175)
- benzyloxycarbonyl-valyl-alanyl-aspartyl-fluoromethane inhibits the reaction [maduramicin results in increased negative regulation of cell population proliferation], in Myocytes, Cardiac, Cells, Cultured (PMID 29580986)
- maduramicin results in increased negative regulation of cell population proliferation, in Myocytes, Cardiac, Cells, Cultured (PMID 29580986)
- benzyloxycarbonyl-valyl-alanyl-aspartyl-fluoromethane inhibits the reaction [maduramicin results in increased positive regulation of apoptotic process], in Myocytes, Cardiac, Cells, Cultured (PMID 29580986)
- maduramicin results in increased positive regulation of apoptotic process, in Myocytes, Cardiac, Cells, Cultured (PMID 29580986)
- maduramicin results in increased positive regulation of cytosolic calcium ion concentration, in Myocytes, Cardiac, Cells, Cultured (PMID 29580986)
- Thapsigargin inhibits the reaction [maduramicin results in increased positive regulation of cytosolic calcium ion concentration], in Myocytes, Cardiac, Cells, Cultured (PMID 29580986)
- maduramicin results in decreased positive regulation of mitochondrial membrane potential, in Myocytes, Cardiac, Cells, Cultured (PMID 29580986)
- maduramicin results in increased positive regulation of reactive oxygen species biosynthetic process, in Myocytes, Cardiac, Cells, Cultured (PMID 29580986)
- maduramicin results in increased vacuole organization, in Myocardium, Cells, Cultured (PMID 29128925)
- maduramicin results in increased vacuole organization, in Myocardium, Cytoplasm (PMID 37394175)
